Pathway figure: Regulated cell death pathways in doxorubicin-induced cardiotoxicity
Paper: Regulated cell death pathways in doxorubicin-induced cardiotoxicity. Effimia Christidi, et al. Cell Death Dis. 2021 Apr;12(4):339. PMC8017015, Fig. 2
Text mining of the figure suggests these Homo sapiens genes: TF, GPX4, HMOX1, ABCB8

Caption: Schematic representation of doxorubicin-induced ferroptosis pathway. Doxorubicin treatment results in iron overload through upregulation of TfR and inactivation of ferritin. Free iron complexes with doxorubicin and through the Fenton reaction create reactive oxygen species (ROS). Doxorubicin induces lipid peroxidation by inhibiting cytosolic and mitochondrial GPX4 resulting in ferroptosis. In the mitochondria, doxorubicin causes iron overload by blocking MitoFer and ABCB8. In the nucleus, activation of NRF2 results in upregulation of HMOX1 leading to heme degradation and resulting in excess free iron and ferroptosis. Tf transferrin, TfR transferrin receptor, IRP iron response regulatory protein, IRE Iron response element, NRF2 nuclear factor erythroid 2-related factor, HMOX1 heme oxygenase 1, PUFA polyunsaturated fatty acids, Lipid-OO lipid peroxides, GSH reduced glutathione, GPX4 glutathione peroxidase, GSSG glutathione disulfide, H2O2 oxygen peroxide, MitoFer mitochondria ferritin. ABCB8 ATP-binding cassette sub-family B member 8, ROS reactive oxygen species.
